UDP-N-acetyl-alpha-D-glucosamine biosynthesis in Geotalea uraniireducens (strain Rf4) (Geobacter uraniireducens)

Class: Nucleotide-sugar biosynthesis

Sub-pathway: N-acetyl-alpha-D-glucosamine 1-phosphate from alpha-D-glucosamine 6-phosphate (route II)
Step 2 of 2: Bifunctional protein GlmU, gene glmU (Gura_0122), UniProt A5GDL4, EC 2.7.7.23, 2.3.1.157
  alpha-D-glucosamine 1-phosphate + acetyl-CoA = N-acetyl-alpha-D-glucosamine 1-phosphate + CoA + H(+) [RHEA:13725]
  N-acetyl-alpha-D-glucosamine 1-phosphate + UTP + H(+) = UDP-N-acetyl-alpha-D-glucosamine + diphosphate [RHEA:13509]
  Cofactors: Mg(2+)
  Location: Cytoplasm
  Evidence for the pathway: by sequence model

Sub-pathway: UDP-N-acetyl-alpha-D-glucosamine from N-acetyl-alpha-D-glucosamine 1-phosphate
Step 1 of 1: Bifunctional protein GlmU, gene glmU (Gura_0122), UniProt A5GDL4, EC 2.7.7.23, 2.3.1.157
  alpha-D-glucosamine 1-phosphate + acetyl-CoA = N-acetyl-alpha-D-glucosamine 1-phosphate + CoA + H(+) [RHEA:13725]
  N-acetyl-alpha-D-glucosamine 1-phosphate + UTP + H(+) = UDP-N-acetyl-alpha-D-glucosamine + diphosphate [RHEA:13509]
  Cofactors: Mg(2+)
  Location: Cytoplasm
  Function: Catalyzes the last two sequential reactions in the de novo biosynthetic pathway for UDP-N-acetylglucosamine (UDP-GlcNAc). The C-terminal domain catalyzes the transfer of acetyl group from acetyl coenzyme A to glucosamine-1-phosphate (GlcN-1-P) to produce N-acetylglucosamine-1-phosphate (GlcNAc-1-P), which is converted into UDP-GlcNAc by the transfer of uridine 5-monophosphate (from uridine 5-triphosphate), a reaction catalyzed by the N-terminal domain.
  Evidence for the pathway: by sequence model
